Organism: Homo sapiens

Steps (the source gives no order):

(1) The adrenomedullin receptor can bind adrenomedullin and intermedin
Equation: ADM,ADM2 [extracellular region] + Adrenomedullin receptor [plasma membrane] → Adrenomedullin receptor:AM/AM2 [plasma membrane]
Intermedin (AM2) (Roh J et al, 2004) and adrenomedullin (AM) (Kitamura K et al, 1993) belong to the calcitonin peptide hormone family and are important for cardiovascular and respiratory regulation. The functional adrenomedullin receptor AM1 is composed of the calcitonin gene-related peptide receptor (CGPR) and receptor activity modifying protein 2 (RAMP2) (Kamitani S et al, 1999). AM1 receptor can bind either of these peptide hormones and its activity is mediated by coupling with the G protein alpha s subunit which stimulates adenylyl cyclase and increases intracellular cAMP levels (Aiyar N et al, 2001). The function of the AM2 receptor (formed by the combination of CGPR and RAMP3) is very similar to that of AM1.
Where:
  ADM,ADM2 = any of ADM(95-146), ADM2(101-147)
  Adrenomedullin receptor = any of CALCRL:RAMP2, CALCRL:RAMP3
  CALCRL:RAMP2 = complex of CALCRL, RAMP2
  CALCRL:RAMP3 = complex of CALCRL, RAMP3
  Adrenomedullin receptor:AM/AM2 = complex of ADM,ADM2, Adrenomedullin receptor
Evidence (PubMed): 9620797, 11693189, 10217420, 8387282, 14615490
Leads on, in another pathway, to: ADORA2B:Ade-Rib binds heterometric G-protein Gs; Liganded Gs-activating GPCRs bind inactive heterotrimeric Gs

(2) AMY1-3 bind IAPP(34-70)
Equation: IAPP(34-70) [extracellular region] + AMY1-3 [plasma membrane] → AMY1-3:IAPP(34-70) [plasma membrane]
Amylin (islet amyloid polypeptide, diabetes associated peptide) is a 37 amino acid peptide first purified from amyloid deposits in the pancreatic islets of type 2 diabetic patients (Nishi M et al, 1989). It is a product of the islet B-cell, along with insulin and probably has a hormonal role in the regulation of nutrient intake. Amylin receptors are multimeric complexes, formed by CT receptor (Gorn AH et al, 1992) interaction with receptor activity modifying proteins (RAMPs) (McLatchie LM et al, 1998). The CT receptor interacts with the three RAMPs, generating multiple subtypes of amylin receptor (AMY1-3).
Where:
  AMY1-3 = any of AMY1 receptor, AMY2 receptor, AMY3 receptor
  AMY1 receptor = complex of CALCR, RAMP1
  AMY2 receptor = complex of RAMP2, CALCR
  AMY3 receptor = complex of CALCR, RAMP3
  AMY1-3:IAPP(34-70) = complex of IAPP(34-70), AMY1-3
Evidence (PubMed): 9620797, 1331173, 2608057
Leads on, in another pathway, to: ADORA2B:Ade-Rib binds heterometric G-protein Gs; Liganded Gs-activating GPCRs bind inactive heterotrimeric Gs

(3) CALCR binds erenumab
Equation: CALCR [plasma membrane] + erenumab (9250) [extracellular region] → CALCR:erenumab [plasma membrane]
Therapeutic agents that block the calcitonin gene-related peptide (CALCA, CGRP) signaling pathway are efficacious for both acute migraine treatment and migraine prevention. Erenumab (AMG 334) is a fully human monoclonal antibody against the CGRP receptor (CALCR) that competes with CALCA binding to human CALCR, inhibiting CALCA-stimulated cAMP production (Shi et al. 2016). In studies of efficacy of erenumab in patients with episodic migraine, it provided sustained efficacy in episodic migraine with good tolerability (Goadsby et al. 2020, Broessner et al. 2020).
Where:
  CALCR:erenumab = complex of CALCR, erenumab (9250)
Evidence (PubMed): 26559125, 32851644, 32636324

(4) CALCA(83-119) binds CALCR
Equation: CALCR [plasma membrane] + CALCA(85-116) [extracellular region] → CALCR:CALCA(83-119) [plasma membrane]
The sensory neuropeptide calcitonin gene-related peptide 1 (CALCA, aka CGRP) plays an important role in primary headaches. The CALC1 gene produces a prepropeptide from which calcitonin (CALCA(83-119)) is a cleavage product (Nelkin BD et al, 1984). CALCA(83-119) is a polypeptide hormone that is produced in the thyroid gland. It acts to reduce blood calcium, opposing the effects of parathyroid hormone. It also induces vasodilation of coronary, cerebral and systemic vasculature. The CALCA(83-119) receptor (CALCR) (Gorn AH et al, 1992) binds CALCA(83-119) and mediates its actions. The ligand:receptor complex couples to the G protein alpha s subunit, which stimulates adenylyl cyclase and increases intracellular cAMP levels (Gorn AH et al, 1992). CALCA(83-119) antagonists are effective in migraine treatment.
Where:
  CALCR:CALCA(83-119) = complex of CALCR, CALCA(85-116)
Evidence (PubMed): 6148938, 1331173
Leads on, in another pathway, to: ADORA2B:Ade-Rib binds heterometric G-protein Gs; Liganded Gs-activating GPCRs bind inactive heterotrimeric Gs

(5) CALCR binds gepants
Equation: CALCR [plasma membrane] + gepants [extracellular region] → CALCR:gepants [plasma membrane]
Migraine is the most common neurological disorder. First- and second-generation calcitonin gene-related peptide (CALCR) receptor antagonists, collectively named gepants, is a class of drugs primarily developed for the acute treatment of migraine. Olcegepant was the first potent and selective non-peptide antagonist of CALCR, formulated the treatment of migraine. In a phase II clinical trial, olcegepant reduced the severity of headache in 60% of migraine sufferers (Recober & Russo 2007). Telcagepant (Chan et al. 2010, Croop et al. 2019), rimegepant (Luo et al. 2012) and ubrogepant (Dodick et al. 2019) are CALCR antagonists that all demonstrate clinical efficacy in the treatment of acute migraine. Atogepant has a longer half-life than other gepants, and is in early phase development for migraine prevention (Chan & Goadsby 2019).
Where:
  gepants = any of rimegepant, ubrogepant, telcagepant, olcegepant, atogepant
  rimegepant = rimegepant [Guide to Pharmacology:10704]
  ubrogepant = ubrogepant [Guide to Pharmacology:10176]
  telcagepant = telcagepant [Guide to Pharmacology:703]
  olcegepant = olcegepant [Guide to Pharmacology:702]
  atogepant = atogepant [Guide to Pharmacology:9730]
  CALCR:gepants = complex of CALCR, gepants
Evidence (PubMed): 31556018, 20573757, 17665333, 31311674, 23153230, 31800988

(6) CGRP receptor can bind calcitonin gene-related peptides
Equation: CGRP receptor [plasma membrane] + CGRP ligands [extracellular region] → CGRP1 receptor:CGRP [plasma membrane]
The calcitonin gene-related peptides alpha-CGRP and beta-CGRP (Morris HR et al, 1984, Steenbergh PH et al, 1985 respectively) are members of the calcitonin family of peptides and are produced in both peripheral and central neurons. They are the most potent peptide vasodilators and can function in the transmission of pain. Their effects are mediated by binding to the CGRP1 receptor (CL) (Aiyar N et al, 1996). CGRP receptors are complexes between CL and receptor activity modifying protein 1 (RAMP1) (Kuwasako K et al, 2004). The activity of the receptor is mediated by coupling to the G protein alpha s subunit, which stimulates adenylyl cyclase which can increase intracellular cAMP levels (Van Valen et al, 1990).
Where:
  CGRP receptor = complex of CALCRL, RAMP1
  CGRP ligands = any of CALCA(83-119), CALCB(82-118)
  CGRP1 receptor:CGRP = complex of CGRP receptor, CGRP ligands
Evidence (PubMed): 14722252, 2985435, 6609312, 2177866, 8626685
Leads on, in another pathway, to: ADORA2B:Ade-Rib binds heterometric G-protein Gs; Liganded Gs-activating GPCRs bind inactive heterotrimeric Gs

(7) AMY1-3 bind pramlintide
Equation: pramlintide [extracellular region] + AMY1-3 [plasma membrane] → AMY1-3:pramlintide [plasma membrane]
Amylin (Islet amyloid polypeptide, AIPP(34-70)) is a 37-residue peptide hormone which belongs to the calcitonin peptide family. It is cosecreted with insulin from pancreatic β-cells and plays a role in glycemic regulation by preventing post-prandial spikes in blood glucose levels. Its effects are mediated via binding to three distinct receptor complexes containing the calcitonin receptor, plus one of three receptor activity-modifying proteins, RAMP1, RAMP2, or RAMP3.
Pramlintide is a synthetic analogue of human amylin with proline substitutions in positions 25, 26 and 29. Its actions are mediated through calcitonin-RAMP receptor complexes (Gingell et al. 2014). Pramlintide is approved for use in patients with both diabetes mellitus type 1 and diabetes mellitus type 2 (Schmitz et al. 1997, Edelman et al. 2008). Structure-function relationships of amylin are being used for the development of newer amylin mimetic drug (Bower & Hay 2016).
Where:
  pramlintide = pramlintide [Guide to Pharmacology:7482]
  AMY1-3:pramlintide = complex of pramlintide, AMY1-3
Evidence (PubMed): 18998755, 9212325, 27061187, 24169554

(8) CALCA(83-119) binds CALCA antibodies
Equation: CALCA antibodies + CALCA(85-116) → CALCA(83-119):CALCA antibodies
Location: extracellular region
The sensory neuropeptide calcitonin gene-related peptide 1 (CALCA(83-119), aka CGRP) plays an important role in primary headaches. Monoclonal antibodies against CALCA(83-119) are effective in migraine treatment (Edvinsson 2018). Humanised IgG monoclonal antibodies such as fremanezumab (TEV-48125) (Bigal et al. 2015, Silberstein et al. 2017), galcanezumab (LY2951742) (Skljarevski et al. 2018, Spindler & Ryan 2020) and eptinezumab (Dodick et al. 2014, Dhillon 2020) have been developed as alternatives to CALCR antagonists (such as telcagepant). They show they can effectively reduce migraine headache and inhibit neurogenic vasodilation in humans. These antibodies have the advantage of longer half-lives compared to small molecule antagonists and fewer toxic side-effects.
Where:
  CALCA antibodies = any of fremanezumab (9208), galcanezumab (8967), eptinezumab (10694)
  CALCA(83-119):CALCA antibodies = complex of CALCA antibodies, CALCA(85-116)
Evidence (PubMed): 26432182, 29171818, 32266704, 29697153, 32145209, 29255900, 25297013

Participating genes (14): 10694, 8967, 9208, 9250, ADM, ADM2, CALCA, CALCB, CALCR, CALCRL, IAPP, RAMP1, RAMP2, RAMP3

Name of the pathway: Calcitonin-like ligand receptors
Reactome R-HSA-419812

Part of: Class B/2 (Secretin family receptors)

The calcitonin peptide family comprises calcitonin, amylin, calcitonin gene-related peptide (CGRP), adrenomedullin (AM) and intermedin (AM2). Calcitonin is a 32 amino acid peptide, involved in bone homeostasis (Sexton PM et al, 1999). Amylin is a product of the islet beta-cell (Cooper GJ et al, 1987), along with insulin and probably has a hormonal role in the regulation of nutrient intake (Young A and Denaro M, 1998). Adrenomedullin (AM) is a ubiquitously expressed peptide initially isolated from phaechromocytoma (a tumour of the adrenal medulla) (Kitamura K et al, 1993). Both AM and AM2 (Takei Y et al, 2004) belong to a family of calcitonin-related peptide hormones important for regulating diverse physiologic functions and the chemical composition of fluids and tissues.
The receptor family for these peptides consists of two class B GPCRs, the calcitonin receptor (CT) and calcitonin receptor-like receptor (CL) (Poyner DR er al, 2002). Whilst the receptor for calcitonin is a conventional class B GPCR, the receptors for CGRP, AM and amylin require additional proteins, called the receptor activity modifying proteins (RAMPs). There are three RAMPs in mammals; they interact with the CT receptor to convert it to receptors for amylin. For CGRP and AM, the related CL interacts with RAMP1 to give a CGRP receptor and RAMP2 or 3 to give AM receptors. CL by itself will bind no known endogenous ligand.
Evidence (PubMed): 10519914, 14706825, 3317417, 9646295, 8387282, 12037140